Automatic matches of the figure's words to Homo sapiens gene names (unchecked): NRAS, BTRC, KRAS, HRAS

Caption: Diagram of the new Ras/NORE1A/Wnt signaling pathway. We interpret our data to suggest a novel Ras/NORE1A signaling pathway that activates β-TrCP toward a subset of its substrates, such as β-catenin, but not IκB. This results in differential degradation of SCFβ-TrCP substrates by the proteasome in the presence of Ras/NORE1A signaling.
Paper: Ras Regulates SCFβ-TrCP Protein Activity and Specificity via Its Effector Protein NORE1A. M. Lee Schmidt, et al. J Biol Chem. 2014 Nov 7;289(45):31102-31110. PMC4223314, FIGURE 8
Pathway figure: Diagram of the new Ras/NORE1A/Wnt signaling pathway
